Ortholog: GATA-binding protein 4
KEGG ortholog K09183
Symbol: GATA4

[Pathways]
  cGMP-PKG signaling pathway (map04022)
  Cellular senescence (map04218)
  Tight junction (map04530)
  map04900 (map04900)
  Thyroid hormone signaling pathway (map04919)

[Diseases]
  Atrial septal defect (H00546)
  Atrioventricular septal defect (H00547)
  Tetralogy of Fallot (H00549)
  Ventricular septal defect (H01926)

[Functional classification]
  KEGG Orthology (KO) > Brite Hierarchies > Protein families: genetic information processing > Transcription factors
  Transcription factors > Eukaryotic type > Zinc finger > Cys4 GATA-factors

[Genes in model organisms]
  Homo sapiens (human): GATA4
  Mus musculus (house mouse): Gata4
  Drosophila melanogaster (fruit fly): pnr
  Rattus norvegicus (rat): Gata4
  Danio rerio (zebrafish): gata4

[References]
  Lee Y et al. The cardiac tissue-restricted homeobox protein Csx/Nkx2.5 physically associates with the zinc finger protein GATA4 and cooperatively activates atrial natriuretic factor gene expression. Mol Cell Biol 18:3120-9 (1998) PMID:9584153
  Arceci RJ et al. Mouse GATA-4: a retinoic acid-inducible GATA-binding transcription factor expressed in endodermally derived tissues and heart. Mol Cell Biol 13:2235-46 (1993) PMID:8455608
